dre-let-7f
Danio rerio, miRTarBase

Content: experimentally tested microRNA to target interactions; genes are those of the organism named

Repressed targets with strong evidence (7):
- pou5f3 (POU domain, class 5, transcription factor 3): Western blot (site CCGCCGUCACAAUAUCACCUCA, AAGCGCAUCACUCUGGGCUUCA); Western blot, Other; PMID 20935637
- ascl1a (achaete-scute family bHLH transcription factor 1a): Western blot (site AAGAACACAAAGCACUGCUUUG); PMID 20935637
- pax6b (paired box 6b): Western blot (site GGCGGUGGAGCAGAAUGCCUCA); PMID 20935637
- mycb (MYC proto-oncogene, bHLH transcription factor b): Western blot (site UUAUACAAUUCACACUGCCUCA, UUUCAUUUUACUGUUGGCCUUA); PMID 20935637
- myca (MYC proto-oncogene, bHLH transcription factor a): Western blot (site AUCCAGCCCUACUUCUACUUCG, GACGUGGUCAGCCAGAGCUUCA ); PMID 20935637
- hspd1 (heat shock protein family D (Hsp60) member 1): Immunocytochemistry, In situ hybridization, Luciferase reporter assay, qRT-PCR, Western blot (site ACGAUGUCAACCUACUGCUUUA, ACGAUGUCAACCUAAUGAAAUA); PMID 20935637
- lin28ab (lin-28 RNA binding posttranscriptional regulator Ab): Western blot; PMID 20935637

Tested and not found to be a functional target (1):
- klf17 (KLF transcription factor 17): Western blot; PMID 20935637
